RHEA:58372: (E)-oct-2-en-1-ol + NADP(+) = (2E)-octenal + NADPH + H(+)

Participants:
- (E)-oct-2-en-1-ol: CHEBI:142616; formula C8H16O, charge 0; SMILES CCCCC/C=C/CO
- NADP(+) [NADP(3−)]: CHEBI:58349; formula C21H25N7O17P3, charge -3; SMILES NC(=O)c1ccc[n+]([C@@H]2O[C@H](COP(=O)([O-])OP(=O)([O-])OC[C@H]3O[C@@H](n4cnc5c(N)ncnc54)[C@H](OP(=O)([O-])[O-])[C@@H]3O)[C@@H](O)[C@H]2O)c1
- (2E)-octenal [(E)-oct-2-enal]: CHEBI:61748; formula C8H14O, charge 0; SMILES CCCCC/C=C/C=O
- NADPH [NADPH(4−)]: CHEBI:57783; formula C21H26N7O17P3, charge -4; SMILES NC(=O)C1=CN([C@@H]2O[C@H](COP(=O)([O-])OP(=O)([O-])OC[C@H]3O[C@@H](n4cnc5c(N)ncnc54)[C@H](OP(=O)([O-])[O-])[C@@H]3O)[C@@H](O)[C@H]2O)C=CC1
- H(+) [hydron]: CHEBI:15378; formula H, charge 1; SMILES [H+]
Reaction SMILES (left to right): CCCCC/C=C/CO.NC(=O)C1=CC=C[N+]([C@@H]2O[C@H](COP(=O)([O-])OP(=O)([O-])OC[C@H]3O[C@@H](N4C=NC5=C4N=CN=C5N)[C@H](OP(=O)([O-])[O-])[C@@H]3O)[C@@H](O)[C@H]2O)=C1>>[H]C(=O)/C=C/CCCCC.NC(=O)C1=CN([C@@H]2O[C@H](COP(=O)([O-])OP(=O)([O-])OC[C@H]3O[C@@H](N4C=NC5=C4N=CN=C5N)[C@H](OP(=O)([O-])[O-])[C@@H]3O)[C@@H](O)[C@H]2O)C=CC1.[H+]
Status: approved, chemically balanced.
Gene Ontology function: GO:0008106 alcohol dehydrogenase (NADP+) activity
Specific form of: a medium-chain primary fatty alcohol + NADP(+) = a medium-chain fatty aldehyde + NADPH + H(+) (RHEA:58364)

Enzymes curated in Swiss-Prot (1 proteins, 1 organisms):
- Mus musculus (Mouse): Rdh11, Retinol dehydrogenase 11 (Q9QYF1; experimental; PMID:12807874)

Literature: PMID:12807874
